Tmem168 (MGI:MGI:1921794)
Organism: Mus musculus
Type: Gene Ontology causal activity model

Annotated activities:
- Tmem168 has no recorded molecular function [GO_REF:0000015]
- Tmem168 acts causally upstream of or within regulation of voltage-gated sodium channel activity (input Scn5a) [PMID 32175648]
- Tmem168 acts causally upstream of or within regulation of ubiquitin-dependent protein catabolic process (input Scn5a) [PMID 32175648]
Other statements:
- Tmem168 (located in nuclear membrane (part of cardiac muscle cell)) [PMID 32175648]